Glucosamine (part 1 of 2)
Homo sapiens, Comparative Toxicogenomics Database, MeSH D005944

Glucosamine results in increased expression of mRNA:
- ATF4, DDIT3, ERN1, INPP5K (PMID 33812996)
- ACACA, FASN (PMID 22096489)
- ACAN (PMID 12801482)
- ATF6 (PMID 19383982)
- COL2A1 (PMID 18321735)
- HMOX1 (PMID 18077487)
- HSPA5 (PMID 16380481)
- TNFSF11 (PMID 17996099)
- XBP1 (PMID 20165829)

Glucosamine results in decreased expression of protein:
- MEF2A, PPARGC1A, SLC2A4 (PMID 20165829)
- HIF1A, VEGFA (PMID 19254699)
- APOB (PMID 15618547)
- BCL2L1 (PMID 15972124)
- MCL1 (PMID 22020377)

Glucosamine analog results in decreased expression of mRNA:
- ACAN, ADAMTS1, ADAMTS5, MMP3 (PMID 16300972)
- CHI3L1, RHOC (PMID 16142878)
- DSPP (PMID 20458730)

Glucosamine results in increased expression of protein:
- DDIT3, SERPINH1 (PMID 16380481)
- HSP90B1, HSPA5 (PMID 15618547)
- ACAN (PMID 12801482)
- EIF2AK3 (PMID 33812996)
- HMOX1 (PMID 18077487)

Glucosamine results in decreased expression of mRNA:
- MEF2A, PPARGC1A, SLC2A4 (PMID 20165829)
- HIF1A, MCL1 (PMID 22020377)
- COL1A1 (PMID 18321735)
- CYBA (PMID 18077487)

Glucosamine analog results in increased phosphorylation of protein:
- MAPK1, MAPK3, MAPK8 (PMID 18080321)
- RUNX2, SMAD2 (PMID 20458730)

Glucosamine analog results in increased expression of mRNA:
- ALPL, BGLAP, RUNX2 (PMID 20458730)
- COL2A1 (PMID 16300972)

Glucosamine analog affects the expression of mRNA:
- ACAN, COL2A1, MMP13 (PMID 17337215)

Glucosamine results in decreased cleavage of protein alternative form:
- ADAMTS20, ADAMTS9, FURIN (PMID 19909832)

Glucosamine results in decreased phosphorylation of protein:
- RPS6, RPS6KB1 (PMID 19254699)
- GSK3B (PMID 33812996)

Glucosamine results in decreased expression of:
- IL4, IL5 (PMID 21284687)
- PSME3 (PMID 21697645)

Glucosamine analog results in increased expression of protein:
- ACAN (PMID 17337215)
- TGFBR1 (PMID 20458730)

Glucosamine results in increased cleavage of protein:
- CASP3, PARP1 (PMID 16850161)

Glucosamine affects the localization of protein:
- CTSD, CYCS (PMID 15972124)

Glucosamine results in increased phosphorylation of protein:
- EIF2AK3, EIF2S1 (PMID 19383982)

Glucosamine analog affects the phosphorylation of protein:
- AKT1 (PMID 18080321)

Glucosamine analog results in increased activity of protein:
- ALPL (PMID 20458730)

Glucosamine results in increased secretion of protein:
- APOA1 (PMID 15164326)

Glucosamine results in increased stability of mRNA:
- APOA1 (PMID 15164326)

Glucosamine results in decreased localization of protein:
- APOB (PMID 15618547)

Glucosamine results in decreased secretion of protein:
- APOB (PMID 15618547)

Glucosamine results in increased ubiquitination of protein:
- APOB (PMID 15618547)

Glucosamine analog results in decreased activity of protein:
- CHUK (PMID 20113495)

Glucosamine results in decreased expression of protein alternative form:
- CTSD (PMID 16850161)

Glucosamine results in increased activity of protein:
- CTSD (PMID 16850161)

Glucosamine results in increased expression of:
- PPARG (PMID 22089456)

Glucosamine analog results in increased expression of protein alternative form:
- PTGS2 (PMID 19656660)

Glucosamine results in decreased glycosylation of protein:
- PTGS2 (PMID 22089456)

Glucosamine results in increased localization of protein:
- RELA (PMID 20307528)

Glucosamine results in decreased splicing of mRNA:
- XBP1 (PMID 19383982)

Glucosamine results in increased splicing of mRNA:
- XBP1 (PMID 33812996)

Interactions in context:
- Glucosamine analog affects the reaction [IL1B results in decreased expression of ACAN mRNA] (PMID 17337215)
- Glucosamine inhibits the reaction [IL1B protein results in decreased expression of ACAN mRNA] (PMID 18321735)
- Glucosamine results in decreased cleavage of and results in decreased secretion of ACAN protein (PMID 19909832)
- Glucosamine results in decreased cleavage of and results in decreased activity of ADAMTS5 protein alternative form (PMID 19909832)
- Glucosamine analog affects the reaction [IL1B results in increased phosphorylation of AKT1 protein] (PMID 18080321)
- Glucosamine promotes the reaction [IL1B results in increased phosphorylation of AKT1 protein] (PMID 18340449)
- 4-(5-benzo(1,3)dioxol-5-yl-4-pyridin-2-yl-1H-imidazol-2-yl)benzamide inhibits the reaction [Glucosamine analog results in increased activity of ALPL protein] (PMID 20458730)
- acetylleucyl-leucyl-norleucinal inhibits the reaction [Glucosamine results in decreased expression of and results in decreased secretion of APOB protein] (PMID 19383982)
- Glucosamine results in decreased expression of and results in decreased secretion of APOB protein (PMID 19383982)
- Oleic Acid inhibits the reaction [Glucosamine results in decreased secretion of APOB protein] (PMID 15618547)
- NUS1 protein inhibits the reaction [Glucosamine results in increased expression of ATF4 mRNA] (PMID 33812996)
- 4-phenylbutyric acid inhibits the reaction [Glucosamine results in increased expression of ATF6 mRNA] (PMID 20165829)
- ATF6 mutant form inhibits the reaction [Glucosamine results in decreased expression of MEF2A mRNA] (PMID 20165829)
- ATF6 mutant form inhibits the reaction [Glucosamine results in decreased expression of MEF2A protein] (PMID 20165829)
- ATF6 mutant form inhibits the reaction [Glucosamine results in decreased expression of PPARGC1A mRNA] (PMID 20165829)
- ATF6 mutant form inhibits the reaction [Glucosamine results in decreased expression of PPARGC1A protein] (PMID 20165829)
- ATF6 mutant form inhibits the reaction [Glucosamine results in decreased expression of SLC2A4 mRNA] (PMID 20165829)
- ATF6 mutant form inhibits the reaction [Glucosamine results in decreased expression of SLC2A4 protein] (PMID 20165829)
- NUS1 protein inhibits the reaction [Glucosamine results in increased expression of ATF6 mRNA] (PMID 33812996)
- ursodoxicoltaurine inhibits the reaction [Glucosamine results in increased expression of ATF6 mRNA] (PMID 20165829)
- pepstatin inhibits the reaction [Glucosamine results in decreased expression of BCL2L1 protein] (PMID 16850161)
- Glucosamine results in increased activity of and results in increased cleavage of CASP3 protein (PMID 22020377)
- Alloxan inhibits the reaction [Glucosamine inhibits the reaction [Cathelicidins results in increased expression of CCL2 protein]] (PMID 18949387)
- Glucosamine analog inhibits the reaction [IL1B results in increased secretion of CCL2 protein] (PMID 18080321)
- Glucosamine inhibits the reaction [Cathelicidins results in increased expression of CCL2 mRNA] (PMID 18949387)
- Glucosamine inhibits the reaction [Cathelicidins results in increased expression of CCL2 protein] (PMID 18949387)
- Glucosamine inhibits the reaction [TNF results in increased expression of CCL2 mRNA] (PMID 19020780)
- Glucosamine inhibits the reaction [TNF results in increased expression of CCL2 protein] (PMID 19020780)
- Glucosamine analog inhibits the reaction [IL1B results in increased secretion of CCL5 protein] (PMID 18080321)
- Glucosamine analog results in decreased activity of and results in decreased localization of CHUK protein (PMID 20113495)
- Glucosamine inhibits the reaction [IL1B protein results in increased expression of COL1A1 mRNA] (PMID 18321735)
- Glucosamine analog affects the reaction [IL1B results in decreased expression of COL2A1 mRNA] (PMID 17337215)
- Glucosamine inhibits the reaction [IL1B protein results in decreased expression of COL2A1 mRNA] (PMID 18321735)
- pepstatin inhibits the reaction [Glucosamine results in decreased expression of CTSD protein alternative form] (PMID 16850161)
- Glucosamine analog inhibits the reaction [TNF results in increased expression of CUL2 mRNA] (PMID 18173918)
- Glucosamine inhibits the reaction [TNF results in increased expression of CUL2 mRNA] (PMID 18173918)
- Glucosamine analog inhibits the reaction [IL1B results in increased expression of CXCL8 mRNA] (PMID 18080321)
- Glucosamine analog inhibits the reaction [IL1B results in increased secretion of CXCL8 protein] (PMID 18080321)
- Glucosamine analog inhibits the reaction [TNF results in increased expression of CXCL8 mRNA] (PMID 20113495)
- Glucosamine inhibits the reaction [IL1B results in increased expression of CXCL8 mRNA] (PMID 18026701)
- Glucosamine inhibits the reaction [IL1B results in increased expression of CXCL8 protein] (PMID 18026701)
- Glucosamine inhibits the reaction [IL1B results in increased secretion of CXCL8 protein] (PMID 19626664)
- Glucosamine inhibits the reaction [Lipopolysaccharides results in increased expression of and results in increased secretion of CXCL8 protein] (PMID 20307528)
- Glucosamine inhibits the reaction [Lipopolysaccharides results in increased expression of CXCL8 mRNA] (PMID 20307528)
- Glucosamine inhibits the reaction [TNF results in increased expression of CXCL8 mRNA] (PMID 20113495)
- NUS1 protein inhibits the reaction [Glucosamine results in increased expression of DDIT3 mRNA] (PMID 33812996)
- NUS1 protein inhibits the reaction [Glucosamine results in increased expression of EIF2AK3 protein] (PMID 33812996)
- NUS1 protein inhibits the reaction [Glucosamine results in increased phosphorylation of EIF2S1 protein] (PMID 33812996)
- NUS1 protein inhibits the reaction [Glucosamine results in increased expression of ERN1 mRNA] (PMID 33812996)
- Glucosamine analog inhibits the reaction [Tetradecanoylphorbol Acetate results in increased expression of FOS protein] (PMID 19375915)
- Glucosamine results in decreased glycosylation of and results in decreased activity of FURIN protein (PMID 19909832)
- Glucosamine inhibits the reaction [INS protein results in increased phosphorylation of GSK3B protein] (PMID 33812996)
- NUS1 protein inhibits the reaction [Glucosamine inhibits the reaction [INS protein results in increased phosphorylation of GSK3B protein]] (PMID 33812996)
- PRKAA1 protein promotes the reaction [Glucosamine inhibits the reaction [INS protein results in increased phosphorylation of GSK3B protein]] (PMID 33812996)
- PRKAA1 protein promotes the reaction [NUS1 protein inhibits the reaction [Glucosamine inhibits the reaction [INS protein results in increased phosphorylation of GSK3B protein]]] (PMID 33812996)
- Glucosamine analog inhibits the reaction [TNF results in increased expression of GSPT1 mRNA] (PMID 18173918)
- Glucosamine inhibits the reaction [TNF results in increased expression of GSPT1 mRNA] (PMID 18173918)
- Glucosamine affects the reaction [benzyloxycarbonylleucyl-leucyl-leucine aldehyde results in increased expression of HIF1A protein] (PMID 19254699)
- Glucosamine inhibits the reaction [Oxygen deficiency results in increased expression of HIF1A protein] (PMID 19254699)
- Glucosamine inhibits the reaction [IL1B results in decreased expression of HMOX1 mRNA] (PMID 18077487)
- Glucosamine inhibits the reaction [IL1B results in decreased expression of HMOX1 protein] (PMID 18077487)
- 4-phenylbutyric acid inhibits the reaction [Glucosamine results in increased expression of HSPA5 mRNA] (PMID 20165829)
- NUS1 protein inhibits the reaction [Glucosamine results in increased expression of HSPA5 mRNA] (PMID 33812996)
- NUS1 protein inhibits the reaction [Glucosamine results in increased expression of HSPA5 protein] (PMID 33812996)
- ursodoxicoltaurine inhibits the reaction [Glucosamine results in increased expression of HSPA5 mRNA] (PMID 20165829)
- Alloxan inhibits the reaction [Glucosamine inhibits the reaction [Cathelicidins results in increased expression of ICAM1 protein]] (PMID 18949387)
- Glucosamine inhibits the reaction [Cathelicidins results in increased expression of ICAM1 mRNA] (PMID 18949387)
- Glucosamine inhibits the reaction [Cathelicidins results in increased expression of ICAM1 protein] (PMID 18949387)
- Glucosamine inhibits the reaction [IFNG promotes the reaction [TNF results in increased expression of ICAM1 protein]] (PMID 16822504, 17238806)
- Glucosamine inhibits the reaction [IFNG results in increased expression of ICAM1 mRNA] (PMID 16431966)
- Glucosamine inhibits the reaction [IFNG results in increased expression of ICAM1 protein] (PMID 16431966, 16822504, 17238806)
- Glucosamine inhibits the reaction [IL1B promotes the reaction [TNF results in increased expression of ICAM1 protein]] (PMID 16822504, 17238806)
- Glucosamine inhibits the reaction [IL1B results in increased expression of ICAM1 mRNA] (PMID 16822504)
- Glucosamine inhibits the reaction [IL1B results in increased expression of ICAM1 protein] (PMID 16822504, 17238806)
- Glucosamine inhibits the reaction [[IL6 co-treated with TNF] results in increased expression of ICAM1 protein] (PMID 16822504)
- Glucosamine inhibits the reaction [IL6 results in increased expression of ICAM1 protein] (PMID 16822504)
- Glucosamine inhibits the reaction [TNF promotes the reaction [IFNG results in increased expression of ICAM1 protein]] (PMID 16822504, 17238806)
- Glucosamine inhibits the reaction [TNF promotes the reaction [IL1B results in increased expression of ICAM1 protein]] (PMID 16822504, 17238806)
- Glucosamine inhibits the reaction [TNF results in increased expression of ICAM1 mRNA] (PMID 16431966, 17238806, 19020780)
- Glucosamine inhibits the reaction [TNF results in increased expression of ICAM1 protein] (PMID 16431966, 16822504, 17238806)
- Glucosamine inhibits the reaction [IFNG results in increased localization of STAT1 protein modified form] (PMID 17238806)
- Glucosamine inhibits the reaction [IFNG results in increased phosphorylation of and results in increased localization of STAT1 protein] (PMID 16431966)
- Glucosamine analog affects the reaction [IL1B protein results in increased abundance of Nitric Oxide] (PMID 15144122)
- Glucosamine analog inhibits the reaction [IL1B protein results in increased abundance of Dinoprostone] (PMID 15144122)
- Glucosamine analog inhibits the reaction [IL1B protein results in increased expression of MMP1] (PMID 15144122)
- Glucosamine analog inhibits the reaction [IL1B protein results in increased expression of MMP13] (PMID 15144122)
- Glucosamine analog inhibits the reaction [IL1B protein results in increased expression of MMP3] (PMID 15144122)
- Glucosamine analog inhibits the reaction [IL1B results in increased expression of and results in increased secretion of MMP13 protein] (PMID 18080321)
- Glucosamine analog inhibits the reaction [IL1B results in increased expression of and results in increased secretion of MMP1 protein] (PMID 18080321)
- Glucosamine analog inhibits the reaction [IL1B results in increased expression of and results in increased secretion of MMP3 protein] (PMID 18080321)
- Glucosamine analog inhibits the reaction [IL1B results in increased expression of MMP13 mRNA] (PMID 17337215, 18080321, 19656660)
- Glucosamine analog inhibits the reaction [IL1B results in increased expression of MMP1 mRNA] (PMID 18080321)
- Glucosamine analog inhibits the reaction [IL1B results in increased expression of MMP3 mRNA] (PMID 18080321)
- Glucosamine analog inhibits the reaction [IL1B results in increased localization of RELA protein] (PMID 18080321)
- Glucosamine analog inhibits the reaction [IL1B results in increased phosphorylation of and results in increased degradation of NFKBIA protein] (PMID 18080321)
- Glucosamine analog promotes the reaction [IL1B results in increased phosphorylation of MAPK1 protein] (PMID 18080321)
- Glucosamine analog promotes the reaction [IL1B results in increased phosphorylation of MAPK3 protein] (PMID 18080321)
- Glucosamine analog promotes the reaction [IL1B results in increased phosphorylation of MAPK8 protein] (PMID 18080321)
- [Glucosamine co-treated with Chondroitin Sulfates co-treated with IL1B protein] results in decreased expression of NOS2 protein (PMID 17605605)
